OptFlux repository model iJK849: folate
Organism: an organism that the file does not name
2 reactions.

1. METF
   mthf + NADPH + H+ => 5-Methyltetrahydrofolate + NADP+  (cytosol)

2. METF2
   mthf + NADH + H+ => 5-Methyltetrahydrofolate + NAD+  (cytosol)